Curated chemical-gene interactions, Comparative Toxicogenomics Database (part 2 of 6)
Organism: Homo sapiens

- [Eicosapentaenoic Acid co-treated with Docosahexaenoic Acids co-treated with the compound co-treated with Folic Acid co-treated with Vitamin B 6 co-treated with Vitamin E] results in decreased expression of CRP protein (PMID 17237316)
- [Palmitic Acid co-treated with the compound] affects the expression of CXCL10 mRNA (PMID 30547786)
- [Palmitic Acid co-treated with the compound] affects the expression of CXCL2 mRNA (PMID 30547786)
- [Palmitic Acid co-treated with the compound co-treated with TNF protein] affects the expression of CXCL2 mRNA (PMID 30547786)
- [Palmitic Acid co-treated with the compound] affects the expression of CXCL3 mRNA (PMID 30547786)
- [Palmitic Acid co-treated with the compound co-treated with TNF protein] affects the expression of CXCL3 mRNA (PMID 30547786)
- nuciferine inhibits the reaction [the compound results in increased secretion of CXCL8 protein] (PMID 26539118)
- the compound inhibits the reaction [Particulate Matter results in increased expression of CXCL8 protein] (PMID 38456238)
- [Palmitic Acid co-treated with the compound co-treated with TNF protein] results in increased expression of CXCL8 mRNA (PMID 30547786)
- PASK protein promotes the reaction [the compound results in increased secretion of CXCL8 protein] (PMID 26539118)
- Quercetin inhibits the reaction [the compound results in increased expression of CXCL8 protein] (PMID 23348005)
- Silymarin inhibits the reaction [the compound results in increased expression of CXCL8 protein] (PMID 23348005)
- Vitamin E inhibits the reaction [the compound results in increased expression of CXCL8 protein] (PMID 23348005)
- Vitamin E inhibits the reaction [the compound results in increased secretion of CXCL8 protein] (PMID 26539118)
- [the compound co-treated with Anastrozole] affects the localization of CYCS protein (PMID 24161488)
- [the compound co-treated with Letrozole] affects the localization of CYCS protein (PMID 24161488)
- [the compound co-treated with Linoleic Acid] results in increased expression of CYCS protein (PMID 27016407)
- [Estradiol co-treated with Benzo(a)pyrene] promotes the reaction [the compound results in increased expression of CYP1A1 mRNA] (PMID 31730885)
- [Estradiol co-treated with Benzo(a)pyrene] promotes the reaction [the compound results in increased expression of CYP1A1 protein] (PMID 31730885)
- the compound inhibits the reaction [Particulate Matter results in increased expression of CYP1A1 mRNA] (PMID 38456238)
- the compound inhibits the reaction [Particulate Matter results in increased expression of CYP1A1 protein] (PMID 38456238)
- Farnesol analog inhibits the reaction [the compound results in decreased expression of CYP1A2 mRNA] (PMID 30611723)
- [Palmitic Acid co-treated with the compound co-treated with TNF protein] results in increased expression of CYP24A1 mRNA (PMID 30547786)
- [Palmitic Acid co-treated with the compound] results in increased expression of CYP24A1 mRNA (PMID 30547786)
- [Palmitic Acid co-treated with the compound co-treated with TNF protein] results in increased expression of CYP26A1 mRNA (PMID 30547786)
- [Palmitic Acid co-treated with the compound] results in increased expression of CYP26A1 mRNA (PMID 30547786)
- [Palmitic Acid co-treated with the compound] results in increased expression of CYP26B1 mRNA (PMID 30547786)
- [6-(4-chlorophenyl)imidazo(2,1-b)(1,3)thiazole-5-carbaldehyde O-(3,4-dichlorobenzyl)oxime co-treated with the compound] results in increased expression of CYP2B6 mRNA (PMID 30611723)
- [Farnesol analog co-treated with the compound] results in increased expression of CYP2B6 mRNA (PMID 30611723)
- Farnesol analog inhibits the reaction [the compound results in decreased expression of CYP2B6 mRNA] (PMID 30611723)
- [GW 4064 co-treated with the compound] results in decreased expression of CYP2B6 mRNA (PMID 30611723)
- [GW 7647 co-treated with the compound] results in decreased expression of CYP2B6 mRNA (PMID 30611723)
- [the compound co-treated with Rosiglitazone] results in increased expression of CYP2B6 mRNA (PMID 24534255)
- [the compound co-treated with Troglitazone] results in increased expression of CYP2B6 mRNA (PMID 24534255)
- [6-(4-chlorophenyl)imidazo(2,1-b)(1,3)thiazole-5-carbaldehyde O-(3,4-dichlorobenzyl)oxime co-treated with the compound] results in increased expression of CYP2E1 mRNA (PMID 30611723)
- [Farnesol analog co-treated with the compound] results in increased expression of CYP2E1 mRNA (PMID 30611723)
- Farnesol analog inhibits the reaction [the compound results in increased expression of CYP2E1 mRNA] (PMID 30611723)
- [GW 4064 co-treated with the compound] results in decreased expression of CYP2E1 mRNA (PMID 30611723)
- Farnesol analog inhibits the reaction [the compound results in decreased expression of CYP3A4 mRNA] (PMID 30611723)
- [GW 4064 co-treated with the compound] results in decreased expression of CYP4A11 mRNA (PMID 30611723)
- [GW 7647 co-treated with the compound] results in increased expression of CYP4A11 mRNA (PMID 30611723)
- Coptidis rhizoma extract inhibits the reaction [[the compound co-treated with Palmitic Acid] results in increased expression of CYP7A1 mRNA] (PMID 38103844)
- [the compound co-treated with Palmitic Acid] results in increased expression of CYP7A1 mRNA (PMID 38103844)
- 3-N-1(spermine)-7, 24-dihydroxy-5-cholestane 24-sulfate inhibits the reaction [[Palmitic Acid co-treated with the compound] results in increased expression of DDIT3 mRNA] (PMID 32369900)
- [Palmitic Acid co-treated with the compound] results in increased expression of DDIT3 mRNA (PMID 32369900)
- [6-(4-chlorophenyl)imidazo(2,1-b)(1,3)thiazole-5-carbaldehyde O-(3,4-dichlorobenzyl)oxime co-treated with the compound] results in increased expression of DECR1 mRNA (PMID 30611723)
- [Farnesol analog co-treated with the compound] results in decreased expression of DECR1 mRNA (PMID 30611723)
- [GW 4064 co-treated with the compound] results in decreased expression of DECR1 mRNA (PMID 30611723)
- [Palmitic Acid co-treated with the compound] affects the expression of DERL1 mRNA (PMID 30547786)
- [GW 4064 co-treated with the compound] results in decreased expression of DGAT1 mRNA (PMID 30611723)
- [Palmitic Acid co-treated with the compound] results in increased expression of DGAT1 mRNA (PMID 39778647)
- [Farnesol analog co-treated with the compound] results in increased expression of DGAT2 mRNA (PMID 30611723)
- [GW 4064 co-treated with the compound] results in decreased expression of DGAT2 mRNA (PMID 30611723)
- [the compound co-treated with Dichlorodiphenyl Dichloroethylene] results in decreased expression of DGAT2 mRNA (PMID 38092172)
- [the compound co-treated with Palmitic Acid] results in decreased expression of DGAT2 mRNA (PMID 38092172)
- [GW 4064 co-treated with the compound] results in decreased expression of DHDDS mRNA (PMID 30611723)
- [GW 7647 co-treated with the compound] results in increased expression of DHDDS mRNA (PMID 30611723)
- [Palmitic Acid co-treated with the compound] affects the expression of DST mRNA (PMID 30547786)
- [Palmitic Acid co-treated with the compound co-treated with TNF protein] results in decreased expression of DST mRNA (PMID 30547786)
- [Palmitic Acid co-treated with the compound] affects the expression of DYNC1H1 mRNA (PMID 30547786)
- [Palmitic Acid co-treated with the compound co-treated with TNF protein] affects the expression of DYNC1H1 mRNA (PMID 30547786)
- [Palmitic Acid co-treated with the compound] affects the expression of DYNC1I1 mRNA (PMID 30547786)
- [Palmitic Acid co-treated with the compound co-treated with TNF protein] affects the expression of DYNC1I1 mRNA (PMID 30547786)
- [GW 4064 co-treated with the compound] results in decreased expression of ECH1 mRNA (PMID 30611723)
- [the compound co-treated with muraglitazar] results in increased expression of ECH1 mRNA (PMID 24534255)
- [the compound co-treated with Rosiglitazone] results in increased expression of ECH1 mRNA (PMID 24534255)
- [the compound co-treated with tesaglitazar] results in increased expression of ECH1 mRNA (PMID 24534255)
- [the compound co-treated with Troglitazone] results in increased expression of ECH1 mRNA (PMID 24534255)
- [GW 4064 co-treated with the compound] results in decreased expression of ECHS1 mRNA (PMID 30611723)
- Coptidis rhizoma extract inhibits the reaction [[the compound co-treated with Palmitic Acid] results in increased expression of EGFR protein] (PMID 38103844)
- [the compound co-treated with Palmitic Acid] results in increased expression of EGFR protein (PMID 38103844)
- [Palmitic Acid co-treated with the compound] affects the expression of EGFR mRNA (PMID 30547786)
- [GW 4064 co-treated with the compound] results in decreased expression of EHHADH mRNA (PMID 30611723)
- 3-N-1(spermine)-7, 24-dihydroxy-5-cholestane 24-sulfate inhibits the reaction [[Palmitic Acid co-treated with the compound] results in increased expression of EIF2AK3 mRNA] (PMID 32369900)
- [Palmitic Acid co-treated with the compound] affects the expression of EIF2AK3 mRNA (PMID 30547786)
- [Palmitic Acid co-treated with the compound] results in increased expression of EIF2AK3 mRNA (PMID 32369900)
- [GW 4064 co-treated with the compound] results in decreased expression of ELOVL5 mRNA (PMID 30611723)
- [Farnesol analog co-treated with the compound] results in increased expression of ELOVL6 mRNA (PMID 30611723)
- [GW 4064 co-treated with the compound] results in decreased expression of ELOVL6 mRNA (PMID 30611723)
- [the compound co-treated with Bezafibrate] results in increased expression of ELOVL6 mRNA (PMID 24534255)
- [the compound co-treated with Fenofibrate] affects the expression of ELOVL6 mRNA (PMID 24534255)
- [the compound co-treated with Rosiglitazone] results in increased expression of ELOVL6 mRNA (PMID 24534255)
- [the compound co-treated with tesaglitazar] results in increased expression of ELOVL6 mRNA (PMID 24534255)
- [Palmitic Acid co-treated with the compound] affects the expression of ELOVL6 mRNA (PMID 30547786)
- [Palmitic Acid co-treated with the compound co-treated with TNF protein] affects the expression of ENO3 mRNA (PMID 30547786)
- [Palmitic Acid co-treated with the compound co-treated with TNF protein] affects the expression of ERLIN1 mRNA (PMID 30547786)
- 3-N-1(spermine)-7, 24-dihydroxy-5-cholestane 24-sulfate inhibits the reaction [[Palmitic Acid co-treated with the compound] results in increased expression of ERN1 mRNA] (PMID 32369900)
- [Palmitic Acid co-treated with the compound] results in increased expression of ERN1 mRNA (PMID 32369900)
- [6-(4-chlorophenyl)imidazo(2,1-b)(1,3)thiazole-5-carbaldehyde O-(3,4-dichlorobenzyl)oxime co-treated with the compound] results in increased expression of FABP1 mRNA (PMID 30611723)
- Dibutyl Phthalate inhibits the reaction [the compound results in decreased expression of FABP1 mRNA] (PMID 38092172)
- Diethylhexyl Phthalate inhibits the reaction [the compound results in decreased expression of FABP1 mRNA] (PMID 38092172)
- [GW 4064 co-treated with the compound] results in decreased expression of FABP1 mRNA (PMID 30611723)
- [GW 7647 co-treated with the compound] results in increased expression of FABP1 mRNA (PMID 30611723)
- [the compound co-treated with Palmitic Acid] results in decreased expression of FABP1 mRNA (PMID 38092172)
- the compound inhibits the reaction [11-(dansylamino)undecanoic acid binds to FABP1 protein] (PMID 31110286)
- [Palmitic Acid co-treated with the compound] affects the expression of FABP1 mRNA (PMID 30547786)
- isosilybin inhibits the reaction [[the compound co-treated with Palmitic Acid] results in increased expression of FAS protein] (PMID 36347319)
- [the compound co-treated with Palmitic Acid] results in increased expression of FAS protein (PMID 36347319)
- [Palmitic Acid co-treated with the compound] results in increased expression of FAS mRNA (PMID 36905866)
- Coptidis rhizoma extract inhibits the reaction [[the compound co-treated with Palmitic Acid] results in increased expression of FASN mRNA] (PMID 38103844)
- [cyhalothrin co-treated with the compound] results in increased expression of FASN protein (PMID 36529352)
- Diosgenin inhibits the reaction [[the compound co-treated with Palmitic Acid] results in increased expression of FASN mRNA] (PMID 39536891)
- Diosgenin inhibits the reaction [[the compound co-treated with Palmitic Acid] results in increased expression of FASN protein] (PMID 39536891)
- [Farnesol analog co-treated with the compound] results in increased expression of FASN mRNA (PMID 30611723)
- [GW 4064 co-treated with the compound] results in decreased expression of FASN mRNA (PMID 30611723)
- GW 6471 inhibits the reaction [[the compound co-treated with Dibutyl Phthalate] results in increased expression of FASN protein] (PMID 33508418)
- [GW 7647 co-treated with the compound] results in increased expression of FASN mRNA (PMID 30611723)
- Metformin inhibits the reaction [[cyhalothrin co-treated with the compound] results in increased expression of FASN protein] (PMID 36529352)
- MTOR protein inhibits the reaction [Diosgenin inhibits the reaction [[the compound co-treated with Palmitic Acid] results in increased expression of FASN mRNA]] (PMID 39536891)
- MTOR protein inhibits the reaction [Diosgenin inhibits the reaction [[the compound co-treated with Palmitic Acid] results in increased expression of FASN protein]] (PMID 39536891)
- nuciferine inhibits the reaction [the compound results in increased expression of FASN mRNA] (PMID 26539118)
- [the compound co-treated with Bezafibrate] results in increased expression of FASN mRNA (PMID 24534255)
- [the compound co-treated with Dibutyl Phthalate] results in increased expression of FASN protein (PMID 33508418)
- [the compound co-treated with Fenofibrate] affects the expression of FASN mRNA (PMID 24534255)
- [the compound co-treated with Palmitic Acid] results in increased expression of FASN mRNA (PMID 38103844, 39536891)
- [the compound co-treated with Palmitic Acid] results in increased expression of FASN protein (PMID 39536891)
- [Palmitic Acid co-treated with the compound] results in decreased expression of FASN mRNA (PMID 38953992)
- PASK protein promotes the reaction [the compound results in increased expression of FASN mRNA] (PMID 26539118)
- [perfluorodecanoic acid co-treated with the compound] results in increased expression of FASN1 mRNA (PMID 36423729)
- [6-(4-chlorophenyl)imidazo(2,1-b)(1,3)thiazole-5-carbaldehyde O-(3,4-dichlorobenzyl)oxime co-treated with the compound] results in increased expression of FDFT1 mRNA (PMID 30611723)
- [GW 4064 co-treated with the compound] results in decreased expression of FDFT1 mRNA (PMID 30611723)
- [6-(4-chlorophenyl)imidazo(2,1-b)(1,3)thiazole-5-carbaldehyde O-(3,4-dichlorobenzyl)oxime co-treated with the compound] results in decreased expression of FDPS mRNA (PMID 30611723)
- [Palmitic Acid co-treated with the compound co-treated with TNF protein] results in increased expression of FGF21 mRNA (PMID 30547786)
- [Palmitic Acid co-treated with the compound] results in increased expression of FGF21 mRNA (PMID 30547786)
- 3-N-1(spermine)-7, 24-dihydroxy-5-cholestane 24-sulfate inhibits the reaction [[Palmitic Acid co-treated with the compound] results in increased expression of FIS1 mRNA] (PMID 32369900)
- [Palmitic Acid co-treated with the compound] results in increased expression of FIS1 mRNA (PMID 32369900)
- [Palmitic Acid co-treated with the compound co-treated with TNF protein] results in increased expression of FLOT1 mRNA (PMID 30547786)
- [Farnesol analog co-treated with the compound] results in increased expression of FNTA mRNA (PMID 30611723)
- [GW 4064 co-treated with the compound] results in decreased expression of FNTA mRNA (PMID 30611723)
- [GW 4064 co-treated with the compound] results in decreased expression of FNTB mRNA (PMID 30611723)
- [Palmitic Acid co-treated with the compound co-treated with TNF protein] affects the expression of FOXA1 mRNA (PMID 30547786)
- [Palmitic Acid co-treated with the compound] results in increased expression of FOXA1 mRNA (PMID 30547786)
- ginkgolide B inhibits the reaction [[Palmitic Acid co-treated with the compound] results in decreased expression of FTH1 protein] (PMID 32976958)
- [Palmitic Acid co-treated with the compound] results in decreased expression of FTH1 protein (PMID 32976958)
- intybin inhibits the reaction [[[Palmitic Acid co-treated with the compound] results in increased abundance of Fatty Acids, Nonesterified] which results in increased expression of GBA1 mRNA] (PMID 36055749)
- [[Palmitic Acid co-treated with the compound] results in increased abundance of Fatty Acids, Nonesterified] which results in increased expression of GBA1 mRNA (PMID 36055749)
- Escin inhibits the reaction [[Palmitic Acid co-treated with the compound] results in decreased expression of GCLC protein] (PMID 36905866)
- [Palmitic Acid co-treated with the compound] results in decreased expression of GCLC protein (PMID 36905866)
- Escin inhibits the reaction [[Palmitic Acid co-treated with the compound] results in decreased expression of GCLM protein] (PMID 36905866)
- [Palmitic Acid co-treated with the compound] results in decreased expression of GCLM protein (PMID 36905866)
- [GW 4064 co-treated with the compound] results in decreased expression of GGPS1 mRNA (PMID 30611723)
- [Palmitic Acid co-treated with the compound] affects the expression of GGT1 mRNA (PMID 30547786)
- [Palmitic Acid co-treated with the compound co-treated with TNF protein] affects the expression of GLUD1 mRNA (PMID 30547786)
- [Palmitic Acid co-treated with the compound] affects the expression of GLUD2 mRNA (PMID 30547786)
- [Palmitic Acid co-treated with the compound co-treated with TNF protein] affects the expression of GLUD2 mRNA (PMID 30547786)
- acadesine inhibits the reaction [[the compound co-treated with Dibutyl Phthalate] results in increased expression of GPAM protein] (PMID 33508418)
- GW 6471 inhibits the reaction [[the compound co-treated with Dibutyl Phthalate] results in increased expression of GPAM protein] (PMID 33508418)
- [the compound co-treated with Dibutyl Phthalate] results in increased expression of GPAM protein (PMID 33508418)
- [GW 4064 co-treated with the compound] results in decreased expression of GPAT3 mRNA (PMID 30611723)
- [GW 7647 co-treated with the compound] results in increased expression of GPAT3 mRNA (PMID 30611723)
- [Farnesol analog co-treated with the compound] results in increased expression of GPAT4 mRNA (PMID 30611723)
- [GW 4064 co-treated with the compound] results in decreased expression of GPAT4 mRNA (PMID 30611723)
- ginkgolide B inhibits the reaction [[Palmitic Acid co-treated with the compound] results in increased activity of GPT protein] (PMID 32976958)
- [Palmitic Acid co-treated with the compound] results in increased activity of GPT protein (PMID 32976958)
- ginkgolide B inhibits the reaction [[Palmitic Acid co-treated with the compound] results in decreased expression of GPX4 protein] (PMID 32976958)
- NFE2L2 protein affects the reaction [[Palmitic Acid co-treated with the compound] results in decreased expression of GPX4 protein] (PMID 32976958)
- [Palmitic Acid co-treated with the compound] results in decreased expression of GPX4 protein (PMID 32976958)
- Tamoxifen inhibits the reaction [the compound results in increased expression of GREB1 mRNA] (PMID 38191086)
- 6-chloro-2,3,4,9-tetrahydro-1H-carbazole-1-carboxamide inhibits the reaction [NAD inhibits the reaction [the compound results in decreased phosphorylation of GSK3B protein]] (PMID 25536389)
- 6-chloro-2,3,4,9-tetrahydro-1H-carbazole-1-carboxamide inhibits the reaction [N-(oxo-5,6-dihydrophenanthridin-2-yl)-N,N-dimethylacetamide hydrochloride inhibits the reaction [the compound results in decreased phosphorylation of GSK3B protein]] (PMID 25536389)
- NAD inhibits the reaction [the compound results in decreased phosphorylation of GSK3B protein] (PMID 25536389)
- [N-(oxo-5,6-dihydrophenanthridin-2-yl)-N,N-dimethylacetamide hydrochloride co-treated with NAD] inhibits the reaction [the compound results in decreased phosphorylation of GSK3B protein] (PMID 25536389)
- N-(oxo-5,6-dihydrophenanthridin-2-yl)-N,N-dimethylacetamide hydrochloride inhibits the reaction [the compound results in decreased phosphorylation of GSK3B protein] (PMID 25536389)
- PARP1 protein affects the reaction [the compound results in decreased phosphorylation of GSK3B protein] (PMID 25536389)
- [Palmitic Acid co-treated with the compound] affects the expression of GSTA1 mRNA (PMID 30547786)
- [6-(4-chlorophenyl)imidazo(2,1-b)(1,3)thiazole-5-carbaldehyde O-(3,4-dichlorobenzyl)oxime co-treated with the compound] results in increased expression of HADH mRNA (PMID 30611723)
- [GW 4064 co-treated with the compound] results in decreased expression of HADH mRNA (PMID 30611723)
- [6-(4-chlorophenyl)imidazo(2,1-b)(1,3)thiazole-5-carbaldehyde O-(3,4-dichlorobenzyl)oxime co-treated with the compound] results in increased expression of HADHA mRNA (PMID 30611723)
- [Farnesol analog co-treated with the compound] results in increased expression of HADHA mRNA (PMID 30611723)
- [GW 4064 co-treated with the compound] results in decreased expression of HADHA mRNA (PMID 30611723)
- [GW 7647 co-treated with the compound] results in increased expression of HADHA mRNA (PMID 30611723)
- GW 7647 promotes the reaction [the compound results in increased expression of HADHA mRNA] (PMID 30611723)
- intybin inhibits the reaction [[[Palmitic Acid co-treated with the compound] results in increased abundance of Fatty Acids, Nonesterified] which results in decreased expression of HADHA mRNA] (PMID 36055749)
- intybin inhibits the reaction [[[Palmitic Acid co-treated with the compound] results in increased abundance of Fatty Acids, Nonesterified] which results in decreased expression of HADHA protein] (PMID 36055749)
- lactucin inhibits the reaction [[[Palmitic Acid co-treated with the compound] results in increased abundance of Fatty Acids, Nonesterified] which results in decreased expression of HADHA mRNA] (PMID 36055749)
- lactucin inhibits the reaction [[[Palmitic Acid co-treated with the compound] results in increased abundance of Fatty Acids, Nonesterified] which results in decreased expression of HADHA protein] (PMID 36055749)
- [[Palmitic Acid co-treated with the compound] results in increased abundance of Fatty Acids, Nonesterified] which results in decreased expression of HADHA mRNA (PMID 36055749)
- [[Palmitic Acid co-treated with the compound] results in increased abundance of Fatty Acids, Nonesterified] which results in decreased expression of HADHA protein (PMID 36055749)
- [6-(4-chlorophenyl)imidazo(2,1-b)(1,3)thiazole-5-carbaldehyde O-(3,4-dichlorobenzyl)oxime co-treated with the compound] results in increased expression of HADHB mRNA (PMID 30611723)
- [Farnesol analog co-treated with the compound] results in increased expression of HADHB mRNA (PMID 30611723)
- [GW 7647 co-treated with the compound] results in increased expression of HADHB mRNA (PMID 30611723)
- GW 7647 promotes the reaction [the compound results in increased expression of HADHB mRNA] (PMID 30611723)
- the compound promotes the reaction [GW 7647 results in increased expression of HADHB mRNA] (PMID 30611723)
- Diosgenin inhibits the reaction [[the compound co-treated with Palmitic Acid] results in increased expression of HIF1A mRNA] (PMID 39536891)
- Diosgenin inhibits the reaction [[the compound co-treated with Palmitic Acid] results in increased expression of HIF1A protein] (PMID 39536891)
- MTOR protein inhibits the reaction [Diosgenin inhibits the reaction [[the compound co-treated with Palmitic Acid] results in increased expression of HIF1A mRNA]] (PMID 39536891)
- MTOR protein inhibits the reaction [Diosgenin inhibits the reaction [[the compound co-treated with Palmitic Acid] results in increased expression of HIF1A protein]] (PMID 39536891)
- [the compound co-treated with Palmitic Acid] results in increased expression of HIF1A mRNA (PMID 39536891)
- [the compound co-treated with Palmitic Acid] results in increased expression of HIF1A protein (PMID 39536891)
- [Palmitic Acid co-treated with the compound co-treated with TNF protein] results in increased expression of HIF1A protein (PMID 30547786)
- [Palmitic Acid co-treated with the compound] results in increased expression of HIF1A protein (PMID 30547786)
- [Palmitic Acid co-treated with the compound co-treated with TNF protein] results in increased expression of HILPDA protein (PMID 30547786)
- [Palmitic Acid co-treated with the compound] results in increased expression of HILPDA protein (PMID 30547786)
- [6-(4-chlorophenyl)imidazo(2,1-b)(1,3)thiazole-5-carbaldehyde O-(3,4-dichlorobenzyl)oxime co-treated with the compound] results in increased expression of HMGCR mRNA (PMID 30611723)
- [Farnesol analog co-treated with the compound] results in increased expression of HMGCR mRNA (PMID 30611723)
- [GW 7647 co-treated with the compound] results in increased expression of HMGCR mRNA (PMID 30611723)
- [perfluorodecanoic acid co-treated with the compound] results in increased expression of HMGCS1 mRNA (PMID 36423729)
- dorsomorphin inhibits the reaction [[gastrodin co-treated with the compound] results in increased expression of HMOX1 protein] (PMID 26634892)
- Escin inhibits the reaction [[Palmitic Acid co-treated with the compound] results in decreased expression of HMOX1 protein] (PMID 36905866)
- [gastrodin co-treated with the compound] results in increased expression of HMOX1 protein (PMID 26634892)
- ginkgolide B inhibits the reaction [[Palmitic Acid co-treated with the compound] results in decreased expression of HMOX1 protein] (PMID 32976958)
- NFE2L2 protein affects the reaction [[Palmitic Acid co-treated with the compound] results in decreased expression of HMOX1 protein] (PMID 32976958)
- [Palmitic Acid co-treated with the compound] results in decreased expression of HMOX1 protein (PMID 32976958, 36905866)
- [Palmitic Acid co-treated with the compound] affects the expression of HNF4A mRNA (PMID 30547786)
- [Palmitic Acid co-treated with the compound co-treated with TNF protein] affects the expression of HSDL2 mRNA (PMID 30547786)
- [Palmitic Acid co-treated with the compound] results in increased expression of HSDL2 mRNA (PMID 30547786)
- [Palmitic Acid co-treated with the compound] affects the expression of HSPA5 mRNA (PMID 30547786)
- nuciferine inhibits the reaction [the compound results in decreased secretion of IL10 protein] (PMID 26539118)
- PASK protein promotes the reaction [the compound results in decreased secretion of IL10 protein] (PMID 26539118)
- Vitamin E inhibits the reaction [the compound results in decreased secretion of IL10 protein] (PMID 26539118)
- [perfluorodecanoic acid co-treated with the compound] results in increased expression of IL18 mRNA (PMID 36423729)

Compound: Oleic Acid (MeSH D019301)
